EC 7.1.1.1: proton-translocating NAD(P)+ transhydrogenase (BRENDA) (part 2 of 4)

Inhibitors (-):
- 2'-AMP; Rhodobacter capsulatus [Lever 1991]
- 2-(4-maleimidoanilino)-naphthalene-6-sulfonic acid (0.004 mM, 2 h incubation, 75% inhibition of reverse reaction catalyzed by A348C mutant enzyme, 95% inhibition of A390C mutant enzyme after 1 h, 90% inhibition of K424C mutant enzyme after 1 h, 55% inhibition of R425C mutant enzyme after 1h); Escherichia coli [Fjellström 1999]
- 3-Aminopyridine adenine dinucleotide phosphate (competitive vs. NADP(H)); Escherichia coli [Fjellström 1999]
- 5'-AMP; Rhodobacter capsulatus [Lever 1991]
- acetylpyridine adenine dinucleotide; Rhodobacter capsulatus [Lever 1991]
- Butane-2,3-dione (40 mM, almost complete inactivation of enzyme activity in chromatophores after 12 min, NAD+ and NADP+ partially protect, complete protection by a combination of NAD+ and NADP+); Rhodospirillum rubrum [McFadden 1978]
- Cd2+ (low concentrations of Cd2+ strongly inhibit revers transhydrogenation); Rhodospirillum rubrum [Whitehead 2005]
- Dicyclohexylcarbodiimide; Hymenolepis diminuta [Fu 2019]
- N,N'-dicyclohexylcarbodiimide (NADH protects the enzyme against inhibition by N,N'-dicyclohexylcarbodiimide, while NADP+ , and to a lesser extent NADPH increase the rate of inhibition); Escherichia coli [Clarke 1985a]
- N,N'-dicyclohexylcarbodiimide (about 12% residual activity after 180 min at 0.5 mM); Escherichia coli [Glavas 1995]
- N,N'-dicyclohexylcarbodiimide (modification of the enzyme with N,N'-dicyclohexylcarbodiimide leads to inhibition of the rate of release of NADP+ and NADPH from the enzyme, but has a much smaller effect on the binding and release of NAD+, NADH and their analogues and on the interconversion of the ternary complexes of the enzyme with its substrates); Escherichia coli [Hutton 1994]
- N,N'-Dicylclohexylcarbodiimide (NADH protects from inhibition, NADP+ and to a lesser extent NADPH increase the rate of inhibition); Escherichia coli [Clarke 1985a]
- N-cyclohexyl-N'-(4-dimethylaminonaphthyl)carbodiimide (about 25% residual activity after 200 min at 0.5 mM); Escherichia coli [Glavas 1995]
- N-ethylmaleimide; Rhodospirillum rubrum [Fjellström 1999]
- N-ethylmaleimide (0.2 mM, 57% inhibition of reverse reaction in A348C mutant enzyme, 60% inhibition of K424C mutant enzyme, more than 95% inhibition of A390C mutant enzyme after 1h, R425C mutant enzyme is not inhibited); Escherichia coli [Fjellström 1999]
- N-ethylmaleimide (cysteine-free mutant enzyme is not inhibited); Escherichia coli [Meuller 1997]
- NAD(P)+; Hymenolepis diminuta [Fu 2019]
- NADH (high concentrations of NADH lead to substrate inhibition); Escherichia coli [Bizouarn 1995]
- NADP+ (mixed product inhibition vs. acetylpyridine adenine dinucleotide, competitive vs. NADPH); Rhodobacter capsulatus [Lever 1991]
- NADPH; Rhodobacter capsulatus [Lever 1991]
- oxidized 3-acetylpyridin-adenine dinucleotide (high concentrations of oxidized 3-acetylpyridin-adenine dinucleotide lead to substrate inhibition); Escherichia coli [Bizouarn 1995]
- reduced acetylpyridine adenine dinucleotide (competitive inhibition vs. oxidized acetylpyridine adenine dinucleotide, mixed inhibition vs. NADPH); Rhodobacter capsulatus [Lever 1991]
- valinomycin; Escherichia coli [Jackson 1991]
- Zn2+ (low concentrations of Zn2+ strongly inhibit revers transhydrogenation); Rhodospirillum rubrum [Whitehead 2005]

Ki:
- 0.011 mM for NADPH; Rhodobacter capsulatus [Lever 1991]
- 0.1 mM for 3-Aminopyridine adenine dinucleotide phosphate (approximate value); Escherichia coli [Fjellström 1999]
- 0.116 mM for acetylpyridine adenine dinucleotide; Rhodobacter capsulatus [Lever 1991]
- 0.51 mM for 5'-AMP (uncompetitive inhibition vs. NADPH); Rhodobacter capsulatus [Lever 1991]
- 0.59 mM for 2'-AMP (competitive inhibition vs. NADPH); Rhodobacter capsulatus [Lever 1991]
- 0.68 mM for 5'-AMP (competitive inhibition vs. acetylpyridine adenine dinucleotide); Rhodobacter capsulatus [Lever 1991]
- 0.75 mM for 2'-AMP (competitive inhibition vs. acetylpyridine adenine dinucleotide); Rhodobacter capsulatus [Lever 1991]
- 2.03 mM for 2'-AMP (uncompetitive inhibition vs. acetylpyridine adenine dinucleotide); Rhodobacter capsulatus [Lever 1991]
- 2.63 mM for 5'-AMP (competitive inhibition vs. NADPH); Rhodobacter capsulatus [Lever 1991]

KM:
- 0.0017 mM for NADH (wild-type enzyme); Escherichia coli [Meuller 1997]
- 0.002 mM for NADH (cysteine-free enzyme); Escherichia coli [Meuller 1997]
- 0.0051 mM for NADPH (cysteine-free enzyme); Escherichia coli [Meuller 1997]
- 0.006 mM for NADPH; Rhodobacter capsulatus [Lever 1991]
- 0.008 mM for thio-NADP+ (wild-type enzyme); Escherichia coli [Meuller 1997]
- 0.009 mM for thio-NADP+ (pH 6.3, in the light); Rhodobacter capsulatus [Cotton 1989]
- 0.013 mM for thio-NADP+ (pH 7.6, in the light); Rhodobacter capsulatus [Cotton 1989]
- 0.014 mM for NADPH (cysteine-free mutant enzyme); Escherichia coli [Fjellström 1999]
- 0.015 mM for NADPH (wild-type enzyme); Escherichia coli [Meuller 1997]
- 0.018 mM for thio-NADP+ (cysteine-free enzyme); Escherichia coli [Meuller 1997]
- 0.019 mM for thio-NADP+ (pH 7.6, in the dark); Rhodobacter capsulatus [Cotton 1989]
- 0.02 mM for NADH (pH 6.3, in the light); Rhodobacter capsulatus [Cotton 1989]
- 0.02 mM for oxidized acetylpyridine adenine dinucleotide (cysteine-free enzyme); Escherichia coli [Meuller 1997]
- 0.022 mM for NADH (pH 6.3, in the dark); Rhodobacter capsulatus [Cotton 1989]
- 0.023 mM for NADPH; Escherichia coli [Clarke 1985a]
- 0.023 mM for NADPH (A348C mutation introduced into cysteine-free mutant enzyme); Escherichia coli [Fjellström 1999]
- 0.025 mM for NADH (pH 7.6, in the light); Rhodobacter capsulatus [Cotton 1989]
- 0.026 mM for oxidized acetylpyridine adenine dinucleotide (wild-type enzyme); Escherichia coli [Meuller 1997]
- 0.029 mM for NADPH (membrane-bound enzyme); Escherichia coli [Clarke 1985a]
- 0.029 mM for thio-NADP+ (pH 9.0, in the light); Rhodobacter capsulatus [Cotton 1989]
- 0.032 mM for thio-NADP+ (pH 6.3, in the dark); Rhodobacter capsulatus [Cotton 1989]
- 0.033 mM for acetylpyridine adenine dinucleotide; Escherichia coli [Clarke 1985a]
- 0.033 mM for NADH (pH 9.0, in the light); Rhodobacter capsulatus [Cotton 1989]
- 0.033 mM for NADPH (A390C mutation introduced into cysteine-free mutant enzyme); Escherichia coli [Fjellström 1999]
- 0.04 mM for NADPH (K424C mutation introduced into cysteine-free mutant enzyme); Escherichia coli [Fjellström 1999]
- 0.041 mM for acetylpyridine adenine dinucleotide (membrane-bound enzyme); Escherichia coli [Clarke 1985a]
- 0.045 mM for thio-NADP+ (pH 9.0, in the dark); Rhodobacter capsulatus [Cotton 1989]
- 0.055 mM for thio-NADP+ (pH 10.0, in the light); Rhodobacter capsulatus [Cotton 1989]
- 0.064 mM for NADH (pH 7.6, in the dark); Rhodobacter capsulatus [Cotton 1989]
- 0.065 mM for oxidized 3-acetylpyridine adenine dinucleotide; Rhodobacter capsulatus [Lever 1991]
- 0.066 mM for NADH (pH 9.0, in the dark); Rhodobacter capsulatus [Cotton 1989]
- 0.12 mM for NADPH (R425C mutation introduced into cysteine-free mutant enzyme); Escherichia coli [Fjellström 1999]

kcat:
- 0.0667 s-1 for reduced acetylpyridine adenine dinucleotide (reverse reaction of wild-type domain III/R. rubrum domain I mixture); Escherichia coli [Bergkvist 2000]
- 0.1 s-1 for reduced acetylpyridine adenine dinucleotide (reverse reaction of A432C mutant domain III/R. rubrum domain I mixture); Escherichia coli [Bergkvist 2000]
- 0.117 s-1 for reduced acetylpyridine adenine dinucleotide (reverse reaction of D393C mutant domain III/R. rubrum domain I mixture); Escherichia coli [Bergkvist 2000]
- 0.167 s-1 for reduced acetylpyridine adenine dinucleotide (reverse reaction of H345C mutant domain III/R. rubrum domain I mixture); Escherichia coli [Bergkvist 2000]
- 0.167 s-1 for reduced acetylpyridine adenine dinucleotide (reverse reaction of R350C mutant domain III/R. rubrum domain I mixture); Escherichia coli [Bergkvist 2000]
- 0.283 s-1 for reduced acetylpyridine adenine dinucleotide (reverse reaction of K424C mutant domain III/R. rubrum domain I mixture); Escherichia coli [Bergkvist 2000]
- 0.283 s-1 for reduced acetylpyridine adenine dinucleotide (reverse reaction of R425C mutant domain III/R. rubrum domain I mixture); Escherichia coli [Bergkvist 2000]
- 0.55 s-1 for reduced acetylpyridine adenine dinucleotide (reverse reaction of A348C mutant domain III/R. rubrum domain I mixture); Escherichia coli [Bergkvist 2000]
- 0.567 s-1 for reduced acetylpyridine adenine dinucleotide (reverse reaction of G430C mutant domain III/R. rubrum domain I mixture); Escherichia coli [Bergkvist 2000]
- 0.917 s-1 for reduced acetylpyridine adenine dinucleotide (reverse reaction of D392C mutant domain III/R. rubrum domain I mixture); Escherichia coli [Bergkvist 2000]
- 10 s-1 for reduced acetylpyridine adenine dinucleotide (cyclic reaction of R425C mutant domain III/R. rubrum domain I mixture); Escherichia coli [Bergkvist 2000]
- 11.7 s-1 for reduced acetylpyridine adenine dinucleotide (cyclic reaction of G430C mutant domain III/R. rubrum domain I mixture); Escherichia coli [Bergkvist 2000]
- 15 s-1 for reduced acetylpyridine adenine dinucleotide (cyclic reaction of D392C mutant domain III/R. rubrum domain I mixture); Escherichia coli [Bergkvist 2000]
- 20.8 s-1 for reduced acetylpyridine adenine dinucleotide (cyclic reaction of H345C mutant domain III/R. rubrum domain I mixture); Escherichia coli [Bergkvist 2000]
- 33.3 s-1 for reduced acetylpyridine adenine dinucleotide (cyclic reaction of R350C mutant domain III/R. rubrum domain I mixture); Escherichia coli [Bergkvist 2000]
- 36.7 s-1 for reduced acetylpyridine adenine dinucleotide (cyclic reaction of K424C mutant domain III/R. rubrum domain I mixture); Escherichia coli [Bergkvist 2000]
- 40 s-1 for reduced acetylpyridine adenine dinucleotide (cyclic reaction of D393C mutant domain III/R. rubrum domain I mixture); Escherichia coli [Bergkvist 2000]
- 51.7 s-1 for reduced acetylpyridine adenine dinucleotide (cyclic reaction of A432C mutant domain III/R. rubrum domain I mixture); Escherichia coli [Bergkvist 2000]
- 55 s-1 for reduced acetylpyridine adenine dinucleotide (cyclic reaction of A348C mutant domain III/R. rubrum domain I mixture); Escherichia coli [Bergkvist 2000]
- 81.7 s-1 for reduced acetylpyridine adenine dinucleotide (cyclic reaction of wild-type domain III/R. rubrum domain I mixture); Escherichia coli [Bergkvist 2000]

Specific activity:
- 0.0013 µmol/min/mg (unpurified native enzyme, at pH 7.5, temperature not specified in the publication); Escherichia coli [Clarke 1985a]
- 0.0052 µmol/min/mg (unpurified recombinant enzyme, at pH 7.5, temperature not specified in the publication); Escherichia coli [Clarke 1985a]
- 0.022 µmol/min/mg (purified native enzyme, at pH 7.5, temperature not specified in the publication); Escherichia coli [Clarke 1985a]
- 0.0299 µmol/min/mg (purified recombinant enzyme, at pH 7.5, temperature not specified in the publication); Escherichia coli [Clarke 1985a]
- 0.11 µmol/min/mg (with oxidized acetyl pyridine adenine dinucleotide and deamino-NADPH as substrates, at pH 6.0 and 25°C); Escherichia coli [Hutton 1994]
- 0.2 µmol/min/mg (reduction of NADP+ by NADH driven by electron transport, cysteine-free enzyme reconstituted in membrane vesicles); Escherichia coli [Meuller 1997]
- 0.42 µmol/min/mg (reduction of NADP+ by NADH driven by electron transport, wild-type enzyme reconstituted in membrane vesicles); Escherichia coli [Meuller 1997]
- 0.47 µmol/min/mg (with oxidized acetyl pyridine adenine dinucleotide and 1-N6-etheno-NADPH as substrates, at pH 6.0 and 25°C); Escherichia coli [Hutton 1994]
- 1.46 µmol/min/mg (with oxidized acetyl pyridine adenine dinucleotide and NADPH as substrates, at pH 6.0 and 25°C); Escherichia coli [Hutton 1994]
- 1.9 µmol/min/mg (reduction of acetylpyridine adenine dinucleotide by NADPH, cysteine-free enzyme reconstituted in membrane vesicles); Escherichia coli [Meuller 1997]
- 10.8 µmol/min/mg; Escherichia coli [Pestov 2007]
- 10.8 µmol/min/mg (purified enzyme, pH 7.3); Escherichia coli [Egorov 2004]
- 22 µmol/min/mg (partially purified enzyme from strain W6); Escherichia coli [Clarke 1985a]
- 29.9 µmol/min/mg (purified enzyme from strain JM83); Escherichia coli [Clarke 1985a]
- 3 µmol/min/mg (reduction of acetylpyridine adenine dinucleotide by NADPH, wild-type enzyme reconstituted in membrane vesicles); Escherichia coli [Meuller 1997]
- 3.78 µmol/min/mg; Rhodobacter capsulatus [Lever 1991]
- 6 µmol/min/mg (purified enzyme, at pH 7.0 and 20°C); Escherichia coli [Bizouarn 2005]

Function:
- metabolism (proton translocation and nucleotide exchange are tightly coupled by direct interactions between residue H664 and NADP(H), the attachment and detachment of NADP(H)-bound domain dIII is strictly dependent on the protonation state of H664 and opens the proton channel to the opposite sides of the membrane. The forward reaction occurs under a high proton motive force and an excess of NADP+. After hydride transfer, dIII-NADPH swivels down and attaches to dII-H664, opening it to the P side. This enables the protonation of H664 from the P side. Nucleotide exchange then follows. dIII-NADP+ detaches from dII-H664+, this opens dII to the N side where H664+ is deprotonated. Domain dIII-NADP+ then associates with dI, allowing for hydride transfer. All the steps can be easily reversed in the appropriate conditions); Ovis aries [Kampjut 2019]
- metabolism (transhydrogenase PntAB is a major source of NADPH that is required for biosynthesis in Escherichia coli); Escherichia coli [Sauer 2004]
- physiological function (NNT expression and activity are elevated in response to the mitochondrial dysfunction and oxidative stress associated with angiotensin II treatment. Knockdown of NNT leads to a significant elevation of mitochondrial ROS production and impaired glutathione peroxidase and glutathione reductase activities associated with a reduction in the NADPH/NADP+ ratio. Loss of NNT also promotes mitochondrial dysfunction, disruption of the mitochondrial membrane potential, and impaired ATP production in response to angiotensin II. The loss of NNT augments endothelial nitric oxide synthase phosphorylation at Ser1177, but neither endothelial nitric oxide synthase activity nor nitric oxide production are similarly increased); Homo sapiens [Rao 2020]
- physiological function (NNT is largely responsible for the acute glucose-induced rise in pancreatic islet NADPH/NADP+ ratio and decrease in mitochondrial glutathione oxidation, with a small impact on cytosolic glutathione. These effects results from a glucose-dependent reduction in NADPH consumption by NNT reverse mode of operation, rather than from a stimulation of its forward mode of operation. Lack of NNT in islets decreases their sensitivity to exogenous H2O2 at non-stimulating glucose. The lack of NNT does not alter the glucose-stimulation of Ca2+ influx and upstream mitochondrial events, but it markedly reduces both phases of glucose stimulation of insulin secretion by altering Ca2+-induced exocytosis and its metabolic amplification); Mus musculus [Santos 2017]
- physiological function (NNT loss does not compromise the mitochondrial thioredoxin antioxidant system but compromises mitochondrial oxidative capacity. The activity of complex I-III is significantly reduced following NNT knockdown. NNT loss does not disrupt Fe-S cluster biosynthesis but is associated with decreases in mitochondrial Fe-S protein function and disrupts fatty acid metabolism); Homo sapiens [Ward 2020]
- physiological function (NTH has an essential structural role in crystalloid biogenesis, whilst its enzymatic activity is required for sporozoite development. An enzyme null mutant develops normally in the mouse. NTH-KO parasites display normal gametocyte development, gametogenesis, and form ookinetes of normal size and shape. Pigment in these ookinetes is more dispersed and not found in clusters that surround and highlight the crystalloids. Absence of these pigment clusters is caused by loss of crystalloid formation. NTH-KO parasites developed oocyst numbers comparable to wild-type, but these oocysts fail to produce sporozoites); Plasmodium berghei [Saeed 2020]
- physiological function (disruption of subunit PntA results in phenotypic growth defects observed under low light intensities in the presence of glucose. Under autotrophic conditions the disruption mutant does not differ from the wild-type strain. The phenotypic defects of the mutant are accompanied by significant malfunction and damage of the photosynthetic machinery); Synechocystis sp. PCC 6803 [Kaemaeraeinen 2017]
- physiological function (in a congenic mouse model carrying a mutated NNT gene, the absence of NNT activity results in lower total NADPH sources activity in the brain mitochondria of young mice, which is partially compensated in aged mice. Nonsynaptic mitochondria show higher NNT activity than synaptic mitochondria. In the absence of NNT, an increased release of H2O2 from mitochondria is observed when the metabolism of respiratory substrates occurs with restricted flux through relevant mitochondrial NADPH sources or when respiratory complex I is inhibited. Mitochondria from Nnt-/- brains are unable to sustain NADP in its reduced state when energized in the absence of carbon substrates); Mus musculus [Francisco 2018]
- physiological function (overexpression of pyridine nucleotide transhydrogenase, PntAB, results in a significant increase in biomass and glycolic acid titer and yield. Improved redox homeostasis resulting from PntAB overexpression positively affects the anabolic rate of the cell. PntAB overexpression result in 154 and 37% increase in NAD+/NADH ratio, at 48 and 72 h, respectively, while the NADP+ concentrations are 70 and 30% lower at 24 and 72 h. Expression of PntAB in an optimized glycolic acid-producing strain improves the growth and product titer significantly); Escherichia coli [Cabulong 2019]
- physiological function (pharmacological inhibition of complex CI, nicotinamide nucleotide transhydrogenase NNT and antioxidant system significantly decreases the ability of mitochondria to exhibit mitochondrial transition ROS spike (mTRS). NADH levels follow a similar trend to that of ROS during the mTRS. mTRS is enhanced by simultaneous activation of CI and complex II and NNT regulates mTRS via NADH- and membrane potential-dependent mechanisms. mTRS changes in amplitude under stress conditions and its occurrence can be a signature of mitochondrial health); Oncorhynchus mykiss [Sharaf 2017]
- physiological function (presence of NNT function is observed in detergent-solubilized and intact functional skeletal muscle mitochondria isolated from wild-type (NNT+/+) mice, but not in skeletal muscle mitochondria from congenic mice carrying a mutated NNT gene (NNT-/-). The NADPH supplied by NNT supports up to 600 pmol/mg/min of H2O2 removal under selected conditions. Skeletal muscle mitochondria from NNT-/- mice remove exogenous H2O2 at wild-type levels and exhibit a maintained or even decreased net emission of endogenous H2O2 when substrates that support Krebs cycle reactions are present (e.g., pyruvate plus malate or palmitoylcarnitine plus malate). The total activities of concurrent NADP+-reducing enzymes such as IDH2, malic enzymes and glutamate dehydrogenase are about 70% elevated in NNT mice. Respiratory rates are similar between skeletal muscle mitochondria from both NNT genotypes); Mus musculus [Figueira 2021]
- physiological function (the enzyme couples electron movement between the NADP/NADPH and NAD/NADH pools to the protonmotive force across the mitochondrial inner membrane); Mus musculus [Murphy 2015]
- physiological function (transient knockdown of NNT in NCI-H295R cells increases intracellular levels of oxidative stress, resulting in a pronounced suppression of cell proliferation, higher apoptotic rates, and sensitization of cells to chemically induced oxidative stress. Steroidogenesis is stimulated by NNT loss. In a stable NNT knockdown model in the same cell line, after long-term culture, cells adapt metabolically to chronic NNT knockdown, restoring their redox balance and resilience to oxidative stress, although their proliferation remains suppressed. This is associated with higher rates of oxygen consumption); Homo sapiens [Chortis 2018]

Expression:
- down-regulated (peripheral blood mononuclear cells from obese (BMI >30) compared to lean subjects have lower NNT and glutathione expression); Homo sapiens [McCambridge 2019]

Localisation:
- chromatophore; Rhodobacter capsulatus, Rhodospirillum rubrum [Lever 1991, McFadden 1978]
- crystalloid; Plasmodium berghei [Saeed 2020]
- cytoplasmic membrane; Escherichia coli [Clarke 1985a]
- membrane; Escherichia coli, Rhodospirillum rubrum, Homo sapiens, Thermus thermophilus, Plasmodium berghei [Clarke 1985b, Bizouarn 2000, Oswald 2004, van Boxel 2003, Karlsson 2003, Mather 2004, Rodrigues 2002, Althage 2004, Jackson 2003, Yamaguchi 2003, Sauer 2004, Sundaresan 2005, Egorov 2004, Bizouarn 2005, Whitehead 2005, Brondijk 2006, Johansson 2005, Obiozo 2007, Pestov 2007, Pedersen 2008, Anderlund 1999, Glavas 1995, Grimley 1997, Bizouarn 1995, Bizouarn 1997]
- membrane; further papers [Jeeves 2000b, Bizouarn 2002, Huxley 2011, Jackson J.B 2012, Jackson 1999, Murphy 2015, Leung 2015, Saeed 2020, Cabulong 2019]
- membrane (found almost exclusively in the thylakoid membrane fraction); Synechocystis sp. PCC 6803 [Kaemaeraeinen 2017]
- membrane (the enzyme is composed of three components. The dI and dIII components, which house the binding site for NAD(H) and NADP(H), respectively, are peripheral to the membrane, and dII spans the membrane); Escherichia coli [Bizouarn 2005]
- mitochondrial membrane; Escherichia coli, Rhodospirillum rubrum [Pedersen 2008]
- mitochondrion; Mus musculus, Oncorhynchus mykiss, Homo sapiens, Hymenolepis diminuta [Murphy 2015, Figueira 2021, Sharaf 2017, Navarro 2017, Favia 2021, Ward 2020, Francisco 2018, Fu 2019, Rao 2020]
- thylakoid (found almost exclusively in the thylakoid membrane fraction); Synechocystis sp. PCC 6803 [Kaemaeraeinen 2017]

References:
[Jackson 1991] Jackson, J.B.; Lever, T.M.; Rydström, J.; Persson, B.; Carlenor, E. Proton-translocating transhydrogenase from photosynthetic bacteria (1991), Biochem. Soc. Trans., 19, 573-575.
[Lever 1991] Lever, R.M.; Palmer, T.; Cunningham, I.J.; Cotton, N.P.J.; Jackson, J.B. Purification and properties of the H(+)-nicotinamide nucleotide transhydrogenase from Rhodobacter capsulatus (1991), Eur. J. Biochem., 197, 247-255.
[Cotton 1989] Cotton, N.P.J.; Lever, T.M.; Nore, B.F.; Jones, M.R.; Jackson, J.B. The coupling between protonmotive force and the NAD(P)+ transhydrogenase in chromatophores from photosynthetic bacteria [published erratum appears in Eur J Biochem 1989 Oct 1;184(3):729] (1989), Eur. J. Biochem., 182, 593-603.
[Clarke 1985a] Clarke, D.M.; Bragg, P.D. Purification and properties of reconstitutively active nicotinamide nucleotide transhydrogenase of Escherichia coli (1985), Eur. J. Biochem., 149, 517-523.
[Clarke 1985b] Clarke, D.M.; Bragg, P.D. Cloning and expression of the transhydrogenase gene of Escherichia coli (1985), J. Bacteriol., 162, 367-373.
[McFadden 1978] McFadden, B.J.; Fisher, R.R. Resolution and reconstitution of Rhodospirillum rubrum pyridine dinucleotide transhydrogenase: localization of substrate binding sites (1978), Arch. Biochem. Biophys., 190, 820-828.
[Meuller 1997] Meuller, J.; Zhang, J.; Hou, C.; Bragg, P.D.; Rydstrom, J. Properties of a cysteine-free proton-pumping nicotinamide nucleotide transhydrogenase (1997), Biochem. J., 324, 681-687.
[Fjellström 1999] Fjellström, O.; Axelsson, M.; Bizouarn, T.; Hu, X.; Johansson, C.; Meuller, J.; Rydström, J. Mapping of residues in the NADP(H)-binding site of proton-translocating nicotinamide nucleotide transhydrogenase from Escherichia coli (1999), J. Biol. Chem., 274, 6350-6359.
[Bergkvist 2000] Bergkvist, A.; Johansson, C.; Johansson, T.; Rydström, J.; Karlsson, g. Interactions of the NADP(H)-binding domain III of proton-translocating transhydrogenase from Escherichia coli with NADP(H) and the NAD(H)-binding domain I studied by NMR and site-directed mutagenesis (2000), Biochemistry, 39, 12595-12605.
[Bizouarn 2000] Bizouarn, T.; Fjellstrom, O.; Meuller, J.; Axelsson, M.; Bergkvist, A.; Johansson, C.; Goran Karlsson, B.; Rydstrom, J. Proton translocating nicotinamide nucleotide transhydrogenase from E. coli. Mechanism of action deduced from its structural and catalytic properties (2000), Biochim. Biophys. Acta, 1457, 211-228.
[Oswald 2004] Oswald, C.; Johansson, T.; Tornroth, S.; Okvist, M.; Krengel, U. Crystallization and preliminary crystallographic analysis of the NAD(H)-binding domain of Escherichia coli transhydrogenase (2004), Acta Crystallogr. Sect. D, 60, 743-745.
[van Boxel 2003] van Boxel, G.I.; Quirk, P.G.; Cotton, N.P.; White, S.A.; Jackson, J.B. Glutamine 132 in the NAD(H)-binding component of proton-translocating transhydrogenase tethers the nucleotides before hydride transfer (2003), Biochemistry, 42, 1217-1226.
[Karlsson 2003] Karlsson, J.; Althage, M.; Rydstrom, J. Roles of individual amino acids in helix 14 of the membrane domain of proton-translocating transhydrogenase from Escherichia coli as deduced from cysteine mutagenesis (2003), Biochemistry, 42, 6575-6581.
[Mather 2004] Mather, O.C.; Singh, A.; van Boxel, G.I.; White, S.A.; Jackson, J.B. Active-site conformational changes associated with hydride transfer in proton-translocating transhydrogenase (2004), Biochemistry, 43, 10952-10964.
[Rodrigues 2002] Rodrigues, D.J.; Jackson, J.B. A conformational change in the isolated NADP(H)-binding component (dIII) of transhydrogenase induced by low pH: a reflection of events during proton translocation by the complete enzyme? (2002), Biochim. Biophys. Acta, 1555, 8-13.
[Althage 2004] Althage, M.; Bizouarn, T.; Kindlund, B.; Mullins, J.; Alander, J.; Rydstrom, J. Cross-linking of transmembrane helices in proton-translocating nicotinamide nucleotide transhydrogenase from Escherichia coli: implications for the structure and function of the membrane domain (2004), Biochim. Biophys. Acta, 1659, 73-82.
[Jackson 2003] Jackson, J.B. Proton translocation by transhydrogenase (2003), FEBS Lett., 545, 18-24.
[Yamaguchi 2003] Yamaguchi, M.; Stout, C.D. Essential glycine in the proton channel of Escherichia coli transhydrogenase (2003), J. Biol. Chem., 278, 45333-45339.
[Sauer 2004] Sauer, U.; Canonaco, F.; Heri, S.; Perrenoud, A.; Fischer, E. The soluble and membrane-bound transhydrogenases UdhA and PntAB have divergent functions in NADPH metabolism of Escherichia coli (2004), J. Biol. Chem., 279, 6613-6619.
[Sundaresan 2005] Sundaresan, V.; Chartron, J.; Yamaguchi, M.; Stout, C.D. Conformational diversity in NAD(H) and interacting transhydrogenase nicotinamide nucleotide binding domains (2005), J. Mol. Biol., 346, 617-629.
[Egorov 2004] Egorov, M.V.; Tigerstrom, A.; Pestov, N.B.; Korneenko, T.V.; Kostina, M.B.; Shakhparonov, M.I.; Rydstrom, J. Purification of a recombinant membrane protein tagged with a calmodulin-binding domain: properties of chimeras of the Escherichia coli nicotinamide nucleotide transhydrogenase and the C-terminus of human plasma membrane Ca2+ -ATPase (2004), Protein Expr. Purif., 36, 31-39.
[Bizouarn 2005] Bizouarn, T.; van Boxel, G.I.; Bhakta, T.; Jackson, J.B. Nucleotide binding affinities of the intact proton-translocating transhydrogenase from Escherichia coli (2005), Biochim. Biophys. Acta, 1708, 404-410.
[Whitehead 2005] Whitehead, S.J.; Rossington, K.E.; Hafiz, A.; Cotton, N.P.; Jackson, J.B. Zinc ions selectively inhibit steps associated with binding and release of NADP(H) during turnover of proton-translocating transhydrogenase (2005), FEBS Lett., 579, 2863-2867.
[Brondijk 2006] Brondijk, T.H.; van Boxel, G.I.; Mather, O.C.; Quirk, P.G.; White, S.A.; Jackson, J.B. The role of invariant amino acid residues at the hydride transfer site of proton-translocating transhydrogenase (2006), J. Biol. Chem., 281, 13345-13354.
[Johansson 2005] Johansson, T.; Oswald, C.; Pedersen, A.; Toernroth, S.; Okvist, M.; Karlsson, B.G.; Rydstroem, J.; Krengel, U. X-ray structure of domain I of the proton-pumping membrane protein transhydrogenase from Escherichia coli (2005), J. Mol. Biol., 352, 299-312.
[Obiozo 2007] Obiozo, U.M.; Brondijk, T.H.; White, A.J.; van Boxel, G.; Dafforn, T.R.; White, S.A.; Jackson, J.B. Substitution of tyrosine 146 in the dI component of proton-translocating transhydrogenase leads to reversible dissociation of the active dimer into inactive monomers (2007), J. Biol. Chem., 282, 36434-36443.
[Pestov 2007] Pestov, N.B.; Rydstroem, J. Purification of recombinant membrane proteins tagged with calmodulin-binding domains by affinity chromatography on calmodulin-agarose: example of nicotinamide nucleotide transhydrogenase (2007), Nat. Protoc., 2, 198-202.
[Pedersen 2008] Pedersen, A.; Karlsson, G.B.; Rydstroem, J. Proton-translocating transhydrogenase: an update of unsolved and controversial issues (2008), J. Bioenerg. Biomembr., 40, 463-473.
[Anderlund 1999] Anderlund, M.; Nissen, T.L.; Nielsen, J.; Villadsen, J.; Rydstroem, J.; Hahn-Haegerdal, B.; Kielland-Brandt, M.C. Expression of the Escherichia coli pntA and pntB genes, encoding nicotinamide nucleotide transhydrogenase, in Saccharomyces cerevisiae and its effect on product formation during anaerobic glucose fermentation (1999), Appl. Environ. Microbiol., 65, 2333-2340.
[Glavas 1995] Glavas, N.A.; Hou, C.; Bragg, P.D. Involvement of histidine-91 of the beta subunit in proton translocation by the pyridine nucleotide transhydrogenase of Escherichia coli (1995), Biochemistry, 34, 7694-7702.
[Grimley 1997] Grimley, R.L.; Quirk, P.G.; Bizouarn, T.; Thomas, C.M.; Jackson, J.B. Role of methionine-239, an amino acid residue in the mobile-loop region of the NADH-binding domain (domain I) of proton-translocating transhydrogenase (1997), Biochemistry, 36, 14762-14770.
[Bizouarn 1995] Bizouarn, T.; Grimley, R.L.; Cotton, N.P.; Stilwell, S.N.; Hutton, M.; Jackson, J.B.; Biochim. Biophys. Acta 1229, 49-58 (1995) The involvement of NADP(H) binding and release in energy transduction by proton-translocating nicotinamide nucleotide transhydrogenase from Escherichia coli
[Bizouarn 1997] Bizouarn, T.; Stilwell, S.; Venning, J.; Cotton, N.P.J.; Jackson, J.B. The pH dependences of reactions catalyzed by the complete proton-translocating transhydrogenase from Rhodospirillum rubrum, and by the complex formed from its recombinant nucleotide-binding domains (1997), Biochim. Biophys. Acta, 1322, 19-32.
[Jeeves 2000b] Jeeves, M.; Smith, K.J.; Quirk, P.G.; Cotton, N.P.; Jackson, J.B. Solution structure of the NADP(H)-binding component (dIII) of proton-translocating transhydrogenase from Rhodospirillum rubrum (2000), Biochim. Biophys. Acta, 1459, 248-257.
[Bizouarn 2002] Bizouarn, T.; Althage, M.; Pedersen, A.; Tigerstroem, A.; Karlsson, J.; Johansson, C.; Rydstroem, J. The organization of the membrane domain and its interaction with the NADP(H)-binding site in proton-translocating transhydrogenase from E. coli (2002), Biochim. Biophys. Acta, 1555, 122-127.
[Huxley 2011] Huxley, L.; Quirk, P.G.; Cotton, N.P.J.; White, S.A.; Jackson, J.B. The specificity of proton-translocating transhydrogenase for nicotinamide nucleotides (2011), Biochim. Biophys. Acta, 1807, 85-94.
[Jackson J.B 2012] Jackson J.B, J.J. A review of the binding-change mechanism for proton-translocating transhydrogenase (2012), Biochim. Biophys. Acta, 1817, 1839-1846.
[Hutton 1994] Hutton, M.; Day, J.M.; Bizouarn, T.; Jackson, J.B. Kinetic resolution of the reaction catalysed by proton-translocating transhydrogenase from Escherichia coli as revealed by experiments with analogues of the nucleotide substrates (1994), Eur. J. Biochem., 219, 1041-1051.
[Jackson 1999] Jackson, J.B.; Peake, S.J.; White, S.A. Structure and mechanism of proton-translocating transhydrogenase (1999), FEBS Lett., 464, 1-8.
[Murphy 2015] Murphy, M.P. Redox modulation by reversal of the mitochondrial nicotinamide nucleotide transhydrogenase (2015), Cell Metab., 22, 363-365 .
[Kaemaeraeinen 2017] Kaemaeraeinen, J.; Huokko, T.; Kreula, S.; Jones, P.R.; Aro, E.M.; Kallio, P. Pyridine nucleotide transhydrogenase PntAB is essential for optimal growth and photosynthetic integrity under low-light mixotrophic conditions in Synechocystis sp. PCC 6803 (2017), New Phytol., 214, 194-204 .
[Leung 2015] Leung, J.H.; Schurig-Briccio, L.A.; Yamaguchi, M.; Moeller, A.; Speir, J.A.; Gennis, R.B.; Stout, C.D. Structural biology. Division of labor in transhydrogenase by alternating proton translocation and hydride transfer (2015), Science, 347, 178-181 .
[Figueira 2021] Figueira, T.; Francisco, A.; Ronchi, J.; dos Santos, G.; Santos, W.; Treberg, J.; Castilho, R. NADPH supply and the contribution of NAD(P)+ transhydrogenase (NNT) to H2O2 balance in skeletal muscle mitochondria (2021), Arch. Biochem. Biophys., 707, 108934 .
[Sharaf 2017] Sharaf, M.S.; Stevens, D.; Kamunde, C. Mitochondrial transition ROS spike (mTRS) results from coordinated activities of complex I and nicotinamide nucleotide transhydrogenase (2017), Biochim. Biophys. Acta, 1858, 955-965 .
[McCambridge 2019] McCambridge, G.; Agrawal, M.; Keady, A.; Kern, P.; Hasturk, H.; Nikolajczyk, B.; Bharath, L. Saturated fatty acid activates T cell inflammation through a nicotinamide nucleotide transhydrogenase (Nnt)-dependent mechanism (2019), Biomolecules, 9, 79 .
[Saeed 2020] Saeed, S.; Tremp, A.Z.; Sharma, V.; Lasonder, E.; Dessens, J.T. NAD(P) transhydrogenase has vital non-mitochondrial functions in malaria parasite transmission (2020), EMBO Rep., 21, e47832 .
[Chortis 2018] Chortis, V.; Taylor, A.E.; Doig, C.L.; Walsh, M.D.; Meimaridou, E.; Jenkinson, C.; Rodriguez-Blanco, G.; Ronchi, C.L.; Jafri, A.; Metherell, L.A.; Hebenstreit, D.; Dunn, W.B.; Arlt, W.; Foster, P.A. Nicotinamide nucleotide transhydrogenase as a novel treatment target in adrenocortical carcinoma (2018), Endocrinology, 159, 2836-2849 .
[Navarro 2017] Navarro, C.D.C.; Figueira, T.R.; Francisco, A.; DalBo, G.A.; Ronchi, J.A.; Rovani, J.C.; Escanhoela, C.A.F.; Oliveira, H.C.F.; Castilho, R.F.; Vercesi, A.E. Redox imbalance due to the loss of mitochondrial NAD(P)-transhydrogenase markedly aggravates high fat diet-induced fatty liver disease in mice (2017), Free Radic. Biol. Med., 113, 190-202 .
[Favia 2021] Favia, M.; Atlante, A. Cellular redox state acts as switch to determine the direction of NNT-catalyzed reaction in cystic fibrosis cells (2021), Int. J. Mol. Sci., 22, 967 .
[Ward 2020] Ward, N.P.; Kang, Y.P.; Falzone, A.; Boyle, T.A.; DeNicola, G.M. Nicotinamide nucleotide transhydrogenase regulates mitochondrial metabolism in NSCLC through maintenance of Fe-S protein function (2020), J. Exp. Med., 217, e20191689 .
[Cabulong 2019] Cabulong, R.B.; Valdehuesa, K.N.G.; Banares, A.B.; Ramos, K.R.M.; Nisola, G.M.; Lee, W.K.; Chung, W.J. Improved cell growth and biosynthesis of glycolic acid by overexpression of membrane-bound pyridine nucleotide transhydrogenase (2019), J. Ind. Microbiol. Biotechnol., 46, 159-169 .
[Francisco 2018] Francisco, A.; Ronchi, J.A.; Navarro, C.D.C.; Figueira, T.R.; Castilho, R.F. Nicotinamide nucleotide transhydrogenase is required for brain mitochondrial redox balance under hampered energy substrate metabolism and high-fat diet (2018), J. Neurochem., 147, 663-677 .
[Fu 2019] Fu, Q.; Ma, R.; Fioravanti, C.F. Purification of adult Hymenolepis diminuta (Cestoda) mitochondrial NADPH->NAD+ transhydrogenase (2019), J. Parasitol., 105, 321-329 .
[Santos 2017] Santos, L.R.B.; Muller, C.; de Souza, A.H.; Takahashi, H.K.; Spegel, P.; Sweet, I.R.; Chae, H.; Mulder, H.; Jonas, J.C. NNT reverse mode of operation mediates glucose control of mitochondrial NADPH and glutathione redox state in mouse pancreatic beta-cells (2017), Mol. Metab., 6, 535-547 .
[Kampjut 2019] Kampjut, D.; Sazanov, L.A. Structure and mechanism of mitochondrial proton-translocating transhydrogenase (2019), Nature, 573, 291-295 .
[Rao 2020] Rao, K.; Shen, X.; Pardue, S.; Krzywanski, D. Nicotinamide nucleotide transhydrogenase (NNT) regulates mitochondrial ROS and endothelial dysfunction in response to angiotensin II (2020), Redox Biol., 36, 101650 .